# C1y-C1y:O2x+*-*+O2x:C1y+O2b-C1y+O2b; O1a-O2x:*-C1y:C1b-C1x; O2x-O1a:C1y-*:C1y-C1y
KEGG reaction class RC02396 (atom-type changes at the reaction centre, the different atoms and the matched atoms)

Substrate-product pairs:
UDP-L-arabinose / UDP-L-arabinofuranose

Reactions:
UDP-L-arabinose <=> UDP-L-arabinofuranose (R09009)
